CDP-diacylglycerol degradation in Escherichia coli O157:H7

Class: Phospholipid metabolism

Sub-pathway: phosphatidate from CDP-diacylglycerol
Step 1 of 1: CDP-diacylglycerol pyrophosphatase, gene cdh (Z5463), UniProt Q8X7A5, EC 3.6.1.26
  a CDP-1,2-diacyl-sn-glycerol + H2O = a 1,2-diacyl-sn-glycero-3-phosphate + CMP + 2 H(+) [RHEA:15221]
  Location: Cell inner membrane; Single-pass membrane protein
  Evidence for the pathway: by sequence model
